mineral trioxide aggregate
Rattus norvegicus, Comparative Toxicogenomics Database, MeSH C086631

Mineral trioxide aggregate results in decreased expression of mRNA:
- Col1a1 (PMID 15810969)

Mineral trioxide aggregate results in increased expression of mRNA:
- Spp1 (PMID 15810969)
